SPT20 (SGD:S000005508)
GO-CAM causal activity model. Organism: Saccharomyces cerevisiae S288C.

Annotated activities:
- SPT20 acts in IRE1-mediated unfolded protein response [PMID 10652329]
- SPT20 acts in chromatin organization [PMID 9674426]
- SPT20 has transcription coregulator activity [PMID 8649430]
Other statements:
- SPT20 (part of SAGA complex) [PMID 9674426]
- SPT20 (part of SLIK (SAGA-like) complex) [PMID 12446794]